Organism: Proteus mirabilis (strain HI4320)

Sub-pathway: CDP-diacylglycerol from sn-glycerol 3-phosphate
Step 1 of 3: Glycerol-3-phosphate acyltransferase, gene plsB (PMI2751), UniProt B4EYR5, EC 2.3.1.15
  sn-glycerol 3-phosphate + an acyl-CoA = a 1-acyl-sn-glycero-3-phosphate + CoA [RHEA:15325]
  Location: Cell inner membrane; Peripheral membrane protein; Cytoplasmic side
  Evidence for the pathway: by sequence model

Pathway: CDP-diacylglycerol biosynthesis (phospholipid metabolism) in Proteus mirabilis (strain HI4320).
